A KEGG ortholog group

The ortholog described above: high potential iron sulfer protein
KEGG ortholog K28461
Symbol: pioC
